BEST1
Organism: Homo sapiens

Complexes listed under this subunit:
1. BEST1 x5 [PDB; PDB:9egt, PDB:8d1i, PDB:9cts, PDB:9egs, PDB:8d1o, PDB:9dyl, PDB:8d1j, PDB:9kp6]